Ortholog: bromodomain-containing protein 9
KEGG ortholog K22184
Symbol: BRD9

Pathways
  ATP-dependent chromatin remodeling (map03082)

Functional classification
  KEGG Orthology (KO) > Brite Hierarchies > Protein families: genetic information processing > Chromosome and associated proteins
  Chromosome and associated proteins > Eukaryotic type > Chromatin remodeling factors > GBAF(ncBAF) complex

Genes in model organisms
  Homo sapiens (human): BRD9
  Mus musculus (house mouse): Brd9
  Arabidopsis thaliana (thale cress): AT1G20670, AT1G76380, AT5G55040
  Rattus norvegicus (rat): Brd9
  Danio rerio (zebrafish): brd9
  Oryza sativa japonica (Japanese rice): 4331505, 4343362, 4347782

References
  Martin LJ et al. Structure-Based Design of an in Vivo Active Selective BRD9 Inhibitor. J Med Chem 59:4462-75 (2016) doi:10.1021/acs.jmedchem.5b01865
